# (Gal)1 (Glc)1 (Man)2 (P)2
KEGG glycan G06544

Properties:
- Mass: 826.5
- Composition: (Gal)1 (Glc)1 (Man)2 (P)2

Cross-references:
- CCSD
- GlyTouCan: G13920XQ
- JCGGDB: JCGG-STR024973
